(+)-Sandaracopimaradiene (cpd08675) in ModelSEED biochemistry

formula C20H32, charge 0, mass 272.0; SMILES C=C[C@@]1(C)C=C2CC[C@@H]3C(C)(C)CCC[C@@]3(C)[C@@H]2CC1; InChIKey XDSYKASBVOZOAG-LFGUQSLTSA-N

Synonyms: 5beta,9beta,10alpha-pimara-8(14),15-diene; ent-sandaracopimaradiene; ent-Sandaracopimara-8(14),15-diene; ent-sandaracopimara-8(14),15-diene; ent-sandaracopimara-8(14),15-dienesandaracopimara-8(14),15-diene

KEGG C11877; MetaCyc CPD-4753; ChEBI 50061

Formed in:
- Copalyl diphosphate => PPi + (+)-Sandaracopimaradiene (rxn04174, EC 4.2.3.18, 4.2.3.29)
Consumed in:
- (+)-Sandaracopimaradiene <=> ent-sandaracopimaradiene-3alpha-ol (rxn28871)
- O2 + (+)-Sandaracopimaradiene + Reduced flavin <=> H2O + H+ + Flavin + 3alpha-hydroxy-ent-sandaracopimardiene (rxn41234, EC 1.14.14.70)
- O2 + (+)-Sandaracopimaradiene + Reduced flavin <=> H2O + H+ + Flavin + 7beta-hydroxy-ent-sandaracopimaradiene (rxn44211)
- O2 + (+)-Sandaracopimaradiene + reduced [NADPH--hemoprotein reductase] <=> H2O + H+ + 3alpha-hydroxy-ent-sandaracopimardiene + oxidized [NADPH--hemoprotein reductase] (rxn51393)